Organism: Homo sapiens
Source: CORUM
Cell line: Jurkat T cells, HEK293 cells
Purification: pull down
Reference: PMID 15469846

Subunits (2):
- APBB1IP (amyloid beta precursor protein binding family B member 1 interacting protein): Amyloid beta A4 precursor protein-binding family B member 1-interacting protein
- VASP (vasodilator stimulated phosphoprotein): Vasodilator-stimulated phosphoprotein

Complex: APBB1IP-VASP complex
RIAM interacts with Profilin and Ena/VASP proteins, molecules that regulate actin dynamics.
Synonyms: RIAM-VASP complex
Functions: cell adhesion; actin cytoskeleton organization
